A KEGG ortholog group

## Reactions catalysed
* 3-Hydroxyanthranilate + Oxygen <=> 2-Amino-3-carboxymuconate semialdehyde (R02665)

## Pathways
* Tryptophan metabolism (map00380)
* Metabolic pathways (map01100)
* Biosynthesis of cofactors (map01240)

## Modules
* Tryptophan metabolism, tryptophan => kynurenine => 2-aminomuconate (M00038)
* NAD biosynthesis, tryptophan => quinolinate => NAD (M00912)

## Diseases
* Vertebral, cardiac, renal, and limb defects syndrome (H02087)

## Functional classification
* Enzymes > 1. Oxidoreductases > 1.13  Acting on single donors with incorporation of molecular oxygen (oxygenases) > 1.13.11  With incorporation of two atoms of oxygen > 1.13.11.6  this ortholog

The ortholog described above: 3-hydroxyanthranilate 3,4-dioxygenase
KEGG ortholog K00452
Symbol: HAAO
EC: 1.13.11.6

## Genes in model organisms
* Homo sapiens (human): HAAO
* Mus musculus (house mouse): Haao
* Caenorhabditis elegans (nematode): haao-1
* Saccharomyces cerevisiae (budding yeast): BNA1
* Rattus norvegicus (rat): Haao
* Danio rerio (zebrafish): haao

## Cross-references
* GO: 0000334

## References
* Malherbe P et al. Molecular cloning and functional expression of human 3-hydroxyanthranilic-acid dioxygenase. J Biol Chem 269:13792-7 (1994) PMID:7514594
* Colabroy KL et al. The mechanism of inactivation of 3-hydroxyanthranilate-3,4-dioxygenase by 4-chloro-3-hydroxyanthranilate. Biochemistry 44:7623-31 (2005) doi:10.1021/bi0473455
